Possible Homo sapiens genes, matched automatically to the figure's text: PRKN, PINK1, NRF1, OPA1, FIS1, PPARD, TFAM, TFEB, MFN2, UCP2, PPARGC1A, ADCY8, MAPK8, MAPK9, MAPK7, MAPK1, MAPK14, PPARGC1B, ADCY5, MAPK13, MAPK3, MAPK12, MAPK6, UCP3, PPARA, UCP1, PRKAR2B, PRKAR1A, PRKAR2A, PRKACA, MAPK11
Possible Mus musculus genes, matched automatically to the figure's text: Prkn, Pink1, Nrf1, Opa1, Fis1, Ppard, Tfam, Tfeb, Mfn2, Ucp2, Ppargc1a, Adcy8, Mapk8, Mapk9, Mapk7, Mapk1, Mapk14, Ppargc1b, Adcy5, Mapk13, Mapk3, Mapk12, Mapk6, Ucp3, Ppara, Adcy10, Ucp1, Adcy9, Adcy6, Prkar2b, Prkar1a, Prkar2a, Prkaca, Mapk11, Adcy7, Adcy3

Caption: PCA of mitochondrial dynamics (A), cAMP signaling pathway (B), MAPK signaling pathway, (C) and gene expression on active/inactive phase; Dim1 and Dim2 represent the first two PCs and % of the retained variation. Cos2 estimates the qualitative representation of variables.
Paper: Spermatozoal Mitochondrial Dynamics Markers and Other Functionality-Related Signaling Molecules Exert Circadian-like Response to Repeated Stress of Whole Organism. Isidora M. Starovlah, et al. Cells. 2022 Mar;11(6):993. PMC8946903, F12
Pathway figure: Spermatozoal Mitochondrial Dynamics Markers and Other Functionality-Related Signaling Molecules Exert Circadian-like Response to Repeated Stress of Whole Organism
